Pathway figure: The preparation and anti-tumor mechanism of ZCS@siPD-L1
Paper: Nanomedicine leverages cuproptosis-mediated cGAS-STING activation to enhance antitumor immunity. Chunfei Li, et al. J Nanobiotechnology. 2026;24(NA). PMC13020109, F9
Automatic matches of the figure's words to Homo sapiens gene names (unchecked): DLAT, HMGB1, CD4

Caption: Schematic illustration of the preparation and anti-tumor mechanism of ZCS@siPD-L1. ZCS NFs are synthesized using quaternary chitosan (QCS, 10% w/w) and PVP (90% w/w) as stabilizers, followed by the electrostatic loading of siPD-L1 to form ZCS@siPD-L1. Upon administration, oxygen pump microneedles (OPMNs) enhance drug penetration and alleviate hypoxia through the dissolution of SPC to generate oxygen bubbles. The system further potentiates anti-tumor immunity via a dual strategy: cuproptosis-mediated activation of the STING pathway and induction of immunogenic cell death (ICD) act as a “throttle-increasing” mechanism to boost immunogenicity, while siPD-L1-mediated reversal of immunosuppression and OPMNs-driven hypoxia relief collectively function as a “brake-releasing” approach to remodel the tumor microenvironment (TME)
